Organism: Streptococcaceae
Source: RegPrecise 3
Regulator type: RNA regulatory element
Genomes: Streptococcus pyogenes M1 GAS (3 genes); Streptococcus pneumoniae TIGR4 (5 genes); Streptococcus agalactiae 2603V/R (4 genes); Streptococcus mutans UA159 (3 genes); Streptococcus uberis 0140J (3 genes); Lactococcus lactis subsp. cremoris SK11 (4 genes); Lactococcus lactis subsp. lactis Il1403 (3 genes); Streptococcus thermophilus CNRZ1066 (1 genes); Streptococcus mitis B6 (4 genes); Streptococcus sanguinis SK36 (4 genes); Streptococcus suis 05ZYH33 (4 genes); Streptococcus gordonii str. Challis substr. CH1 (3 genes); Streptococcus dysgalactiae subsp. equisimilis GGS_124 (3 genes); Streptococcus equi subsp. zooepidemicus MGCS10565 (1 genes); Streptococcus gallolyticus UCN34 (3 genes)

Regulated gene orthologs, most conserved first:
- glyQ (Glycyl-tRNA synthetase alpha chain (EC 6.1.1.14)): 15 of 15 genomes (SPy1689, SP_1475, SAG0268, SMU.445, SUB1436, LACR_1196, L101560, str0505, smi_1396, SSA_1880, SSU05_1765, SGO_0568, SDEG_1746, Sez_0486, GALLO_0391)
- glyS (Glycyl-tRNA synthetase beta chain (EC 6.1.1.14)): 13 of 15 genomes (SPy1688, SP_1474, SAG0270, SMU.446, SUB1435, LACR_1197, L0360, smi_1395, SSA_1879, SSU05_1764, SGO_0569, SDEG_1745, GALLO_0392)
- ylaC (hypothetical protein): 13 of 15 genomes (SPy1687, SP_1473, SAG0271, SMU.447, SUB1434, LACR_1198, L104681, smi_1394, SSA_1878, SSU05_1763, SGO_0570, SDEG_1744, GALLO_0393)

Regulog: T-box(Gly) - Streptococcaceae
Biological process: Amino acid metabolism
Effector: Gly-tRNA
Regulator family: RF00230
